MNXR149666: acetyl-CoA:tropine O-acetyltransferase

Reaction: acetyl-CoA + Tropine = Acetylpseudotropine + CoA
Mass and charge balanced.
Compounds:
- acetyl-CoA (MNXM1104266; chebi:57288), C23H34N7O17P3S, charge -4, SMILES CC(=O)SCCNC(=O)CCNC(=O)[C@H](O)C(C)(C)COP(=O)([O-])OP(=O)([O-])OC[C@H]1O[C@@H](N2C=NC3=C2N=CN=C3N)[C@H](O)[C@@H]1OP(=O)([O-])[O-]
- Tropine (MNXM733340; keggC:C00729), C8H15NO, charge 0, SMILES CN1C2CCC1CC(O)C2
- Acetylpseudotropine (MNXM65130; chebi:31167), C10H17NO2, charge 0, SMILES CC(=O)OC1CC2CCC(C1)N2C
- CoA (MNXM727276; chebi:57287), C21H32N7O16P3S, charge -4, SMILES CC(C)(COP(=O)([O-])OP(=O)([O-])OC[C@H]1O[C@@H](N2C=NC3=C2N=CN=C3N)[C@H](O)[C@@H]1OP(=O)([O-])[O-])[C@@H](O)C(=O)NCCC(=O)NCCS
EC numbers: 2.3.1.185 (tropine acyltransferase); 2.3.1.186 (pseudotropine acyltransferase)

The same reaction in each source database:
- KEGG R06735 (acetyl-CoA:tropine O-acetyltransferase): Acetyl-CoA + Tropine <=> CoA + Acetyltropine
- KEGG R06736 (acetyl-CoA:pseudotropine O-acetyltransferase): Acetyl-CoA + Pseudotropine <=> CoA + Acetylpseudotropine
